Reaction: Pyruvate + H2O + 2 Hexacyanoferrate(III) <-> 2 H+ + CO2 + Acetate + 2 Hexacyanoferrate(II) (SABIO-RK)

Sus scrofa: pyruvate dehydrogenase (acetyl-transferring) (EC 1.2.4.1), PDHA1 (P29804). Source: Mammalian alpha-keto acid dehydrogenase complexes. IV. Substrate specificities and kinetic properties of the pig heart pyruvate and 2-oxyoglutarate dehydrogenase complexes (PMID 5812959).
  - Pyruvate + H2O + Hexacyanoferrate(III) => Acetate + Hexacyanoferrate(II) + H+ + CO2; tissue heart muscle; cofactor Thiamine diphosphate; 37 °C; concentration(Thiamine diphosphate) 0.000143 M, concentration(Hexacyanoferrate(III)) 0.0179 M, Km(Pyruvate) 0.00031 M
  - Pyruvate + H2O + Hexacyanoferrate(III) => Hexacyanoferrate(II) + CO2 + Acetate + H+; tissue heart muscle; cofactor Thiamine diphosphate; 37 °C; concentration(Thiamine diphosphate) 0.000143 M, Km(Pyruvate) 0.00039 M, concentration(Hexacyanoferrate(III)) 0.0179 M